Schema illustrating OPRK1 as an AR-suppressed driver in the neuroendocrine differentiation of PCa
OPRK1 drives SLC9A3R1 progression to neuroendocrine prostate cancer. Linghui Liang, et al. Cell Death Dis. 2026 Dec;17(1). PMC12828004, F9

Transcription of OPRK1 is suppressed by AR. Androgen deprivation therapy releases the restrain of OPRK1 by AR. Upregulated OPRK1 promotes lineage plasticity and treatment-induced neuroendocrine differentiation in prostate cancer by upregulating and binding to SLC9A3R1 to activate the autophagy pathway and degrade REST. And JTC-801 combined with CQ represses OPRK1 to suppress cellular autophagy, NED, and EMT in NEPC

Automatic matches of the figure's words to Homo sapiens gene names (unchecked): OPRK1, AR, BECN1, REST
